Pathway figure: LTP and LTD: Schematic of molecular mechanisms
Paper: Long-term potentiation and long-term depression: a clinical perspective. Timothy V.P. Bliss, et al. Clinics (Sao Paulo). 2011 Jun;66(Suppl 1):3-17. PMC3118435, Figure 2

Caption: LTP and LTD: Schematic of molecular mechanisms. (A) The induction of canonical forms of both LTP and LTD is triggered by activation of the NMDA class of glutamate receptor. This ionotropic receptor detects the coincidence of presynaptic and strong postsynaptic activity by a mechanism that involves both the binding of transmitter and depolarization-induced repulsion of the Mg2+ ions that block its ionophore at near-resting membrane potentials. In its unblocked state Ca2+ ions are able to permeate the channel, gaining access to Ca2+-dependent processes in the spine and triggering synaptic plasticity. (B) Ca2+ binds to Ca2+/calmodulin which, in turn activates numerous kinases and phosphatases, including CaMKII, PKC and Calcineurin (PP2B) directly and PKA and PP1 indirectly. The balance of kinase and phosphatase activity depends on the concentration and temporal profile of the postsynaptic Ca2+ transient (including Ca2+ released from intracellular stores). The Ca2+ transient determines the polarity of the induced plasticity, with low and prolonged Ca2+ transients inducing LTD and brief, steeper transients inducing LTP. (C) One means by which LTP is expressed is through phosphorylation of the AMPA receptor, an ionotropic glutamate receptor that mediates baseline chemical transmission at excitatory synapses in the CNS. Phosphorylation by CaMKII enhances the conductance of these channels. LTD, by contrast, results, in part, from the dephosphorylation of the AMPA receptor by phosphatases. (D) Trafficking of AMPA receptors plays a major role in the expression of LTP and LTD by increasing or decreasing the number of receptors in the postsynaptic membrane. (E) Presynaptic mechanisms leading to a sustained increase in the probability of transmitter release also contribute to the expression of LTP. The relative contributions of pre- and post-synaptic mechanisms may vary at different times after induction and also across different classes of synapse. Since induction of LTP and LTD is controlled by the post-synaptic NMDA receptor, any presynapic component of expression requires a retrograde messenger that can signal to the pre-synaptic terminal that coincidence has occurred. Two candidates are nitric oxide (NO) and endocannabinoids (EC). (F) A second form of LTD that has been much studied is dependent on group 1 metabotropic glutamate receptors (mGluR). Glutamate binding to this receptor initiates a signal cascade, involving the breakdown of the membrane lipid PIP2 by phospholipase C (PLC) to the important signaling molecules IP3, which releases Ca2+ from Ca2+ stores (not shown) and diacylglycerol (DAG), which leads to the activation of the calcium sensitive kinase PKC. This enzyme then phosphorylates the AMPA receptor but in such a manner that the conductance is reduced. An offshoot is the production of NO. (G) Brain-derived neurotrophic factor (BDNF) plays a complicated role in both LTP and LTD and contributes in different ways to short-term and long-term plasticity. (H) Longer-lasting ‘late' forms of LTP and LTD, persisting for more than a few hours, require the synthesis of new proteins, either through novel gene transcription or through initiation of local translation of existing transcripts. Novel gene expression requires signaling to the nucleus from newly potentiated or depressed synapses. A major player in this process is the cAMP-dependent signaling cascade initiated by calcium influx and involving adenylyl cyclase (AC) and cAMP-dependent kinase (PKA), which also acts directly on the AMPA receptor in LTP expression. Catecholaminergic modulatory input plays a major role in determining the longevity of LTP and LTD, through interaction with AC which increases levels of cAMP and thereby activates PKA. PKA then sets in action a chain of signals that leads to the expression of new transcripts which, in turn are translated into proteins contributing to the long-term expression of synaptic plasticity. This signaling pathway has been a major recent target of attempts to find nootropic substances. (I) There are parallel signaling pathways, involving mitogen activated protein kinases (MAPK), that also result in the synthesis of new proteins. However, in this case existing transcripts are locally translated into proteins, without further requirement for nuclear signaling. The MAPK pathway is strongly implicated in mGluR-dependent LTD. (J) One newly synthesized protein that acts as a maintenance mechanism for late LTP is PKMζ. This remarkable kinase comprises the active subunit of PKM, an isoform of PKC, that is now known to maintain the presence of AMPA receptors inserted during LTP induction, and thereby maintain LTP. Inhibition of this kinase can erase LTP and memory many days after induction. (K) Finally, BDNF can also play a second role in synaptic plasticity, as a newly synthesized product that alters the structure of the synapse to enforce long-term changes in synaptic strength.
